Homocysteine
Pimephales promelas, Comparative Toxicogenomics Database, MeSH D006710

Effects on cell and tissue processes:
- [N-(1,3-dimethylbutyl)-N'-phenyl-p-phenylenediamine quinone affects amino acid metabolic process] which results in increased abundance of Homocysteine, in Liver (PMID 37451416)
